Pathway figure: TRAIL apoptotic pathway
Paper: Non-canonical kinase signaling by the death ligand TRAIL in cancer cells: discord in the death receptor family. K Azijli, et al. Cell Death Differ. 2013 Jul;20(7):858-868. PMC3679459, Figure 1
Candidate Homo sapiens genes, from OCR of the figure and alias matching: FADD, BCL2, BAX, BID

Caption: The TRAIL apoptotic pathway. Simplified and schematic representation of the pathway. Binding of TRAIL or generated agonistic agents to the TRAIL receptors results in the recruitment of FADD and procaspase-8, also known as the DISC. Subsequently, caspase-8 cleavage in the DISC can activate downstream caspase-3, leading to the induction of apoptosis (extrinsic pathway). The caspase-8 analog cFLIP can compete for FADD binding and inhibit DISC formation. Caspase-8 can also cleave the Bcl-2 family member Bid into tBid engaging the intrinsic pathway by binding to Bax, causing mitochondrial membrane permeabilization and the release of apoptogenic factors such as cytochrome c. Pro-survival Bcl-2 family members can prevent mitochondrial permeabilization. IAPs, such as XIAP, can bind to caspases and inhibit apoptosis. Necroptosis, a regulated form of caspase-independent necrotic cell death, can also be activated through TRAIL receptors under specific conditions. This involves the activation of RIP1 and RIP3 in a complex that has not been precisely clarified as yet. See text for more details
